Cdk5 (cyclin-dependent kinase 5)
Rattus norvegicus, PhosphoSitePlus regulatory sites

Protein type: Cell cycle regulation; EC 2.7.11.1; KINASE; Kinase, protein; Protein kinase, CMGC; Protein kinase, Ser/Thr (non-receptor)
UniProt: Q03114

Modified sites with a known effect (2):
- Y15 phosphorylation: EKIGEGTyGTVFKAK | domain Pkinase | process: apoptosis, inhibited; cell motility, altered | PMID 18701695; 35069828
- K33 acetylation: THEIVALkRVRLDDD | domain Pkinase | process: cell growth, inhibited | PMID 30209341
